MLL: innate immunity interactions
Curated in InnateDB. Organism: Homo sapiens.

- ASB2 interacts with MLL (physical association). anti tag coimmunoprecipitation, epithelial cell, embryonic kidney cell line, PMID 22174154; coimmunoprecipitation, promyelocytic leukemia cell line, PMID 22174154; affinity chromatography technology, PMID 22174154
- Complex of 7 interactors (physical association). anti tag coimmunoprecipitation, epithelial cell, embryonic kidney cell line, PMID 22174154
- HOXA9 interacts with MLL (physical association). chromatin immunoprecipitation assay, epithelial cell, embryonic kidney cell line, PMID 15960974; chromatin immunoprecipitation assay, epithelial cell, embryonic kidney cell line, PMID 22174154
- HOXC8 interacts with MLL (physical association; HOXC8 dna). chromatin immunoprecipitation assay, epithelial cell, embryonic kidney cell line, PMID 15960974
- MLL interacts with Hoxc8 (physical association; Hoxc8 dna). chromatin immunoprecipitation assay, fibroblast, embryonic fibroblast cell line, PMID 12453418
- MLL interacts with MEN1 (physical association). affinity chromatography technology, PMID 16239140; affinity chromatography technology, PMID 16199523; affinity chromatography technology, PMID 16618927; affinity chromatography technology, PMID 19818711; anti tag coimmunoprecipitation, epithelial cell, embryonic kidney cell line, PMID 17671196; affinity chromatography technology, PMID 15199122; affinity chromatography technology, PMID 17671196; affinity chromatography technology, PMID 22327296